# Follicular B cells
Organism: Homo sapiens
Source: CellTypist, cell subtype

Members (8):
- CD22, CXCR5, IGHA1, JCHAIN, MT-RNR2, RPL41, SYCP1, TNFRSF13B